Transport, Inner Membrane in Escherichia coli O83:H1 str. NRG 857C (part 1 of 3)
Subsystem of iNRG857_1313, a genome-scale metabolic model of Escherichia coli O83:H1 str. NRG 857C. It holds 325 reactions and 230 genes.

- 2-tetradecanoyl-sn-glycerol 3-phosphate [periplasm] -> 2-tetradecanoyl-sn-glycerol 3-phosphate [cytosol]. 2-Acyl-sn-glycero-3-phosphatidate (n-C14:0) transporter via facilitated diffusion (periplasm), encoded by NRG857_14005. MetaNetX MNXR94744.
- 2-tetradec-7-enoyl-sn-glycerol 3-phosphate [periplasm] -> 2-tetradec-7-enoyl-sn-glycerol 3-phosphate [cytosol]. 2-Acyl-sn-glycero-3-phosphatidate (n-C14:1) transporter via facilitated diffusion (periplasm), encoded by NRG857_14005. MetaNetX MNXR94745.
- 2-hexadecanoyl-sn-glycerol 3-phosphate [periplasm] -> 2-hexadecanoyl-sn-glycerol 3-phosphate [cytosol]. 2-Acyl-sn-glycero-3-phosphatidate (n-C16:0) transporter via facilitated diffusion (periplasm), encoded by NRG857_14005. MetaNetX MNXR94746.
- 2-hexadec-9-enoyl-sn-glycerol 3-phosphate [periplasm] -> 2-hexadec-9-enoyl-sn-glycerol 3-phosphate [cytosol]. 2-Acyl-sn-glycero-3-phosphatidate (n-C16:1) transporter via facilitated diffusion (periplasm), encoded by NRG857_14005. MetaNetX MNXR94747.
- 2-octadecanoyl-sn-glycerol 3-phosphate [periplasm] -> 2-octadecanoyl-sn-glycerol 3-phosphate [cytosol]. 2-Acyl-sn-glycero-3-phosphatidate (n-C18:0) transporter via facilitated diffusion (periplasm), encoded by NRG857_14005. MetaNetX MNXR94748.
- 2-octadec-11-enoyl-sn-glycerol 3-phosphate [periplasm] -> 2-octadec-11-enoyl-sn-glycerol 3-phosphate [cytosol]. 2-Acyl-sn-glycero-3-phosphatidate (n-C18:1) transporter via facilitated diffusion (periplasm), encoded by NRG857_14005. MetaNetX MNXR94749.
- 2-Acyl-sn-glycero-3-phosphoethanolamine (n-C12:0) [periplasm] -> 2-Acyl-sn-glycero-3-phosphoethanolamine (n-C12:0) [cytosol]. 2-Acyl-sn-glycero-3-phosphoethanolamine (n-C12:0) transporter via facilitated diffusion (periplasm), encoded by NRG857_14005. MetaNetX MNXR94750.
- 2-Acyl-sn-glycero-3-phosphoethanolamine (n-C14:0) [periplasm] -> 2-Acyl-sn-glycero-3-phosphoethanolamine (n-C14:0) [cytosol]. 2-Acyl-sn-glycero-3-phosphoethanolamine (n-C14:0) transporter via facilitated diffusion (periplasm), encoded by NRG857_14005. MetaNetX MNXR94751.
- 2-Acyl-sn-glycero-3-phosphoethanolamine (n-C14:1) [periplasm] -> 2-Acyl-sn-glycero-3-phosphoethanolamine (n-C14:1) [cytosol]. 2-Acyl-sn-glycero-3-phosphoethanolamine (n-C14:1) transporter via facilitated diffusion (periplasm), encoded by NRG857_14005. MetaNetX MNXR94752.
- 2-Acyl-sn-glycero-3-phosphoethanolamine (n-C16:0) [periplasm] -> 2-Acyl-sn-glycero-3-phosphoethanolamine (n-C16:0) [cytosol]. 2-Acyl-sn-glycero-3-phosphoethanolamine (n-C16:0) transporter via facilitated diffusion (periplasm), encoded by NRG857_14005. MetaNetX MNXR94753.
- 2-Acyl-sn-glycero-3-phosphoethanolamine (n-C16:1) [periplasm] -> 2-Acyl-sn-glycero-3-phosphoethanolamine (n-C16:1) [cytosol]. 2-Acyl-sn-glycero-3-phosphoethanolamine (n-C16:1) transporter via facilitated diffusion (periplasm), encoded by NRG857_14005. MetaNetX MNXR94754.
- 2-Acyl-sn-glycero-3-phosphoethanolamine (n-C18:0) [periplasm] -> 2-Acyl-sn-glycero-3-phosphoethanolamine (n-C18:0) [cytosol]. 2-Acyl-sn-glycero-3-phosphoethanolamine (n-C18:0) transporter via facilitated diffusion (periplasm), encoded by NRG857_14005. MetaNetX MNXR94755.
- 2-Acyl-sn-glycero-3-phosphoethanolamine (n-C18:1) [periplasm] -> 2-Acyl-sn-glycero-3-phosphoethanolamine (n-C18:1) [cytosol]. 2-Acyl-sn-glycero-3-phosphoethanolamine (n-C18:1) transporter via facilitated diffusion (periplasm), encoded by NRG857_14005. MetaNetX MNXR94756.
- 1,2-Diacyl-sn-glycerol (didodecanoyl, n-C12:0) [periplasm] -> 1,2-Diacyl-sn-glycerol (didodecanoyl, n-C12:0) [cytosol]. 1,2 diacylglycerol transport via flipping (periplasm to cytoplasm, n-C12:0), no gene assigned. MetaNetX MNXR94675.
- 1,2-Diacyl-sn-glycerol (ditetradecanoyl, n-C14:0) [periplasm] -> 1,2-Diacyl-sn-glycerol (ditetradecanoyl, n-C14:0) [cytosol]. 1,2 diacylglycerol transport via flipping (periplasm to cytoplasm, n-C14:0), no gene assigned. MetaNetX MNXR94676.
- 1,2-Diacyl-sn-glycerol (ditetradec-7-enoyl, n-C14:1) [periplasm] -> 1,2-Diacyl-sn-glycerol (ditetradec-7-enoyl, n-C14:1) [cytosol]. 1,2 diacylglycerol transport via flipping (periplasm to cytoplasm, n-C14:1), no gene assigned. MetaNetX MNXR94677.
- 1,2-Diacyl-sn-glycerol (dihexadecanoyl, n-C16:0) [periplasm] -> 1,2-Diacyl-sn-glycerol (dihexadecanoyl, n-C16:0) [cytosol]. 1,2 diacylglycerol transport via flipping (periplasm to cytoplasm, n-C16:0), no gene assigned. MetaNetX MNXR94678.
- 1,2-Diacyl-sn-glycerol (dihexadec-9-enoyl, n-C16:1) [periplasm] -> 1,2-Diacyl-sn-glycerol (dihexadec-9-enoyl, n-C16:1) [cytosol]. 1,2 diacylglycerol transport via flipping (periplasm to cytoplasm, n-C16:1), no gene assigned. MetaNetX MNXR94679.
- 1,2-Diacyl-sn-glycerol (dioctadecanoyl, n-C18:0) [periplasm] -> 1,2-Diacyl-sn-glycerol (dioctadecanoyl, n-C18:0) [cytosol]. 1,2 diacylglycerol transport via flipping (periplasm to cytoplasm, n-C18:0), no gene assigned. MetaNetX MNXR94680.
- 1,2-Diacyl-sn-glycerol (dioctadec-11-enoyl, n-C18:1) [periplasm] -> 1,2-Diacyl-sn-glycerol (dioctadec-11-enoyl, n-C18:1) [cytosol]. 1,2 diacylglycerol transport via flipping (periplasm to cytoplasm, n-C18:1), no gene assigned. MetaNetX MNXR94681.
- 2-Acyl-sn-glycero-3-phosphoglycerol (n-C12:0) [periplasm] -> 2-Acyl-sn-glycero-3-phosphoglycerol (n-C12:0) [cytosol]. 2-Acyl-sn-glycero-3-phosphoglycerol (n-C12:0) transporter via facilitated diffusion (periplasm), encoded by NRG857_14005. MetaNetX MNXR94764.
- 2-Acyl-sn-glycero-3-phosphoglycerol (n-C14:0) [periplasm] -> 2-Acyl-sn-glycero-3-phosphoglycerol (n-C14:0) [cytosol]. 2-Acyl-sn-glycero-3-phosphoglycerol (n-C14:0) transporter via facilitated diffusion (periplasm), encoded by NRG857_14005. MetaNetX MNXR94765.
- 2-Acyl-sn-glycero-3-phosphoglycerol (n-C14:1) [periplasm] -> 2-Acyl-sn-glycero-3-phosphoglycerol (n-C14:1) [cytosol]. 2-Acyl-sn-glycero-3-phosphoglycerol (n-C14:1) transporter via facilitated diffusion (periplasm), encoded by NRG857_14005. MetaNetX MNXR94766.
- 2-Acyl-sn-glycero-3-phosphoglycerol (n-C16:0) [periplasm] -> 2-Acyl-sn-glycero-3-phosphoglycerol (n-C16:0) [cytosol]. 2-Acyl-sn-glycero-3-phosphoglycerol (n-C16:0) transporter via facilitated diffusion (periplasm), encoded by NRG857_14005. MetaNetX MNXR94767.
- 2-Acyl-sn-glycero-3-phosphoglycerol (n-C16:1) [periplasm] -> 2-Acyl-sn-glycero-3-phosphoglycerol (n-C16:1) [cytosol]. 2-Acyl-sn-glycero-3-phosphoglycerol (n-C16:1) transporter via facilitated diffusion (periplasm), encoded by NRG857_14005. MetaNetX MNXR94768.
- (R)-Propane-1,2-diol [periplasm] <-> (R)-Propane-1,2-diol [cytosol]. (R)-Propane-1,2-diol facilitated transport (periplasm), no gene assigned. MetaNetX MNXR94683.
- (S)-Propane-1,2-diol [periplasm] <-> (S)-Propane-1,2-diol [cytosol]. (S)-Propane-1,2-diol facilitated transport (periplasm), no gene assigned. MetaNetX MNXR94684.
- 1,4-alpha-D-glucan [periplasm] + ATP [cytosol] + H2O [cytosol] -> 1,4-alpha-D-glucan [cytosol] + ADP [cytosol] + H+ [cytosol] + Phosphate [cytosol]. 1,4-alpha-D-glucan transport via ABC system (periplasm), encoded by malE [NRG857_20160] and malF [NRG857_20155] and malG [NRG857_20150] and NRG857_20170. MetaNetX MNXR94693.
- 2-Acyl-sn-glycero-3-phosphoglycerol (n-C18:0) [periplasm] -> 2-Acyl-sn-glycero-3-phosphoglycerol (n-C18:0) [cytosol]. 2-Acyl-sn-glycero-3-phosphoglycerol (n-C18:0) transporter via facilitated diffusion (periplasm), encoded by NRG857_14005. MetaNetX MNXR94769.
- 2-Acyl-sn-glycero-3-phosphoglycerol (n-C18:1) [periplasm] -> 2-Acyl-sn-glycero-3-phosphoglycerol (n-C18:1) [cytosol]. 2-Acyl-sn-glycero-3-phosphoglycerol (n-C18:1) transporter via facilitated diffusion (periplasm), encoded by NRG857_14005. MetaNetX MNXR94770.
- 2,3-diaminopropionate [periplasm] + H+ [periplasm] -> 2,3-diaminopropionate [cytosol] + H+ [cytosol]. 2,3-diaminopropionate transport in via proton symport, no gene assigned. MetaNetX MNXR94727.
- 2-dodecanoyl-sn-glycerol 3-phosphate [periplasm] -> 2-dodecanoyl-sn-glycerol 3-phosphate [cytosol]. 2-Acyl-sn-glycero-3-phosphatidate (n-C12:0) transporter via facilitated diffusion (periplasm), encoded by NRG857_14005. MetaNetX MNXR94743.
- 3-Hydroxypropanoate [cytosol] + H+ [cytosol] -> 3-Hydroxypropanoate [periplasm] + H+ [periplasm]. 3-hydroxypropionate transport via proton symport (periplasm), no gene assigned. MetaNetX MNXR94905.
- Acetoacetate [periplasm] + H+ [periplasm] <-> Acetoacetate [cytosol] + H+ [cytosol]. Acetoacetate transport via proton symport  (periplasm), encoded by NRG857_11280. MetaNetX MNXR95207.
- Acetaldehyde [periplasm] <-> Acetaldehyde [cytosol]. Acetaldehyde reversible transport (periplasm), spontaneous (no gene). MetaNetX MNXR95212.
- 5-Dehydro-D-gluconate [periplasm] + H+ [periplasm] <-> 5-Dehydro-D-gluconate [cytosol] + H+ [cytosol]. 5-Dehydro-D-gluconate transport via proton symport, reversible (periplasm), encoded by NRG857_21690. Rhea 28820, 28822; MetaNetX MNXR95066.
- 5-Methylthio-D-ribose [cytosol] + H+ [cytosol] -> 5-Methylthio-D-ribose [periplasm] + H+ [periplasm]. 5-Methylthio-D-ribose transport via proton symport (periplasm), no gene assigned. MetaNetX MNXR95090.
- N-Acetyl-D-glucosamine [periplasm] + Phosphoenolpyruvate [cytosol] -> N-Acetyl-D-glucosamine 6-phosphate [cytosol] + Pyruvate [cytosol]. N-Acetyl-D-glucosamine transport via PEP:Pyr PTS  (periplasm), encoded by (NRG857_12120 and NRG857_05310 and NRG857_12110 and NRG857_12115) or (NRG857_03020 and NRG857_12110 and NRG857_12115). MetaNetX MNXR95253.
- H+ [periplasm] + Pyruvate [periplasm] <-> H+ [cytosol] + Pyruvate [cytosol]. Pyruvate reversible transport via proton symport (periplasm), no gene assigned. MetaNetX MNXR103385.
- N-Acetyl-D-mannosamine [periplasm] + Phosphoenolpyruvate [cytosol] -> N-Acetyl-D-mannosamine 6-phosphate [cytosol] + Pyruvate [cytosol]. N-acetyl-D-mannosamine transport via PTS  (periplasm), encoded by NRG857_09085 and NRG857_09090 and NRG857_09095 and NRG857_12110 and NRG857_12115. MetaNetX MNXR95275.
- N-Acetylmuramate [periplasm] + Phosphoenolpyruvate [cytosol] -> N-acetylmuramate 6-phosphate [cytosol] + Pyruvate [cytosol]. N-acetylmuramate transport via PEP:Pyr PTS (periplasm), encoded by NRG857_12120 and murP [NRG857_12170] and NRG857_12110 and NRG857_12115. MetaNetX MNXR95278.
- N-Acetylneuraminate [periplasm] + H+ [periplasm] -> N-Acetylneuraminate [cytosol] + H+ [cytosol]. N-acetylneuraminate proton symport (periplasm), encoded by NRG857_15960. Rhea 28990, 28989; MetaNetX MNXR95291.
- O-Acetyl-L-serine [cytosol] -> O-Acetyl-L-serine [periplasm]. O-Acetyl-L-serine export via facilitated transport, encoded by NRG857_12805 or NRG857_07595. Rhea 29659, 29660; MetaNetX MNXR95416.
- Acetate [periplasm] + H+ [periplasm] <-> Acetate [cytosol] + H+ [cytosol]. Acetate reversible transport via proton symport (periplasm), no gene assigned. MetaNetX MNXR95429.
- Acetate [periplasm] + Sodium [periplasm] -> Acetate [cytosol] + Sodium [cytosol]. Na+/Acetate symport (periplasm), encoded by actP [NRG857_20370]. MetaNetX MNXR95430.
- Allantoin [periplasm] + H+ [periplasm] <-> Allantoin [cytosol] + H+ [cytosol]. Allantoin transport in via proton symport (periplasm), encoded by NRG857_02415. MetaNetX MNXR95770.
- Adenine [periplasm] + H+ [periplasm] <-> Adenine [cytosol] + H+ [cytosol]. Adenine transport via proton symport (reversible) (periplasm), encoded by NRG857_18165 or NRG857_18265. Rhea 28722, 28720; MetaNetX MNXR95446.
- 2-Oxoglutarate [periplasm] + H+ [periplasm] <-> 2-Oxoglutarate [cytosol] + H+ [cytosol]. 2-oxoglutarate reversible transport via symport (periplasm), encoded by NRG857_12850. Rhea 29011, 29013; MetaNetX MNXR95661.
- D-Alanyl-D-alanine [periplasm] + ATP [cytosol] + H2O [cytosol] -> ADP [cytosol] + D-Alanyl-D-alanine [cytosol] + H+ [cytosol] + Phosphate [cytosol]. D-alanyl-D-alanine (DalaDala) transport via ABC system (periplasm), encoded by NRG857_17620 and NRG857_17610 and NRG857_17605 and dppD [NRG857_17600] and dppF [NRG857_17595]. MetaNetX MNXR95677.
- D-Allose [periplasm] + ATP [cytosol] + H2O [cytosol] -> ADP [cytosol] + D-Allose [cytosol] + H+ [cytosol] + Phosphate [cytosol]. D-allose transport via ABC system (periplasm), encoded by NRG857_20505 and NRG857_20510 and NRG857_20500. MetaNetX MNXR95775.
- Adenosine [periplasm] + H+ [periplasm] -> Adenosine [cytosol] + H+ [cytosol]. Adenosine transport in via proton symport (periplasm), encoded by NRG857_14565 or NRG857_12025. Rhea 29988, 29990; MetaNetX MNXR95461.
- Adenosine [periplasm] + H+ [periplasm] <-> Adenosine [cytosol] + H+ [cytosol]. Adenosine transport in via proton symport (periplasm), encoded by NRG857_12060. Rhea 29988, 29990; MetaNetX MNXR95461.
- L-Alanine [periplasm] + ATP [cytosol] + H2O [cytosol] -> ADP [cytosol] + L-Alanine [cytosol] + H+ [cytosol] + Phosphate [cytosol]. L-alanine transport via ABC system (periplasm), encoded by livF [NRG857_17125] and livG [NRG857_17130] and NRG857_17140 and NRG857_17155 and livM [NRG857_17135]. MetaNetX MNXR95703.
- L-Alanine [periplasm] + H+ [periplasm] <-> L-Alanine [cytosol] + H+ [cytosol]. L-alanine transport in via proton symport (periplasm), no gene assigned. Rhea 29446, 29444; MetaNetX MNXR95704.
- L-Alanine [periplasm] + H+ [periplasm] -> L-Alanine [cytosol] + H+ [cytosol]. L-alanine transport in via proton symport (periplasm), encoded by NRG857_21425. Rhea 29446, 29444; MetaNetX MNXR95704.
- Adenosylcobalamin [periplasm] + ATP [cytosol] + H2O [cytosol] -> Adenosylcobalamin [cytosol] + ADP [cytosol] + H+ [cytosol] + Phosphate [cytosol]. Adenosylcobalamin transport via ABC system (periplasm), encoded by NRG857_08575 and NRG857_08565 and NRG857_00820. MetaNetX MNXR95471.
- L-Alanine [periplasm] + Sodium [periplasm] -> L-Alanine [cytosol] + Sodium [cytosol]. L-alanine transport in via sodium symport (periplasm), encoded by NRG857_00040. Rhea 29286, 29283; MetaNetX MNXR95692.
- Aerobactin [periplasm] + ATP [cytosol] + H2O [cytosol] -> ADP [cytosol] + Aerobactin [cytosol] + H+ [cytosol] + Phosphate [cytosol]. Aerobactin transport via ABC system (periplasm), encoded by NRG857_00795 and NRG857_00785 and NRG857_00790. MetaNetX MNXR95927.
- Arbutin [periplasm] + Phosphoenolpyruvate [cytosol] -> Arbutin 6-phosphate [cytosol] + Pyruvate [cytosol]. Arbutin transport via PEP:Pyr PTS (periplasm), encoded by (NRG857_18535 and NRG857_12110 and NRG857_12115) or (NRG857_13285 and NRG857_12110 and NRG857_12115). Rhea 34944, 34945; MetaNetX MNXR95932.
- Beta-Alanine [periplasm] + H+ [periplasm] -> Beta-Alanine [cytosol] + H+ [cytosol]. Beta-alanine transport in via proton symport (periplasm), encoded by NRG857_21425. Rhea 29460, 29459; MetaNetX MNXR96212.
- Biotin [periplasm] + H+ [periplasm] -> Biotin [cytosol] + H+ [cytosol]. Biotin transport via proton symport (periplasm), no gene assigned. MetaNetX MNXR96334.
- L-Ascorbate [periplasm] + Phosphoenolpyruvate [cytosol] -> L-ascorbate-6-phosphate [cytosol] + Pyruvate [cytosol]. L-ascorbate transport via PEP:Pyr PTS (periplasm), encoded by NRG857_12110 and NRG857_12115 and NRG857_21320 and NRG857_21315 and ulaA [NRG857_21310]. MetaNetX MNXR138069.
- ATP [cytosol] + Butanesulfonate [periplasm] + H2O [cytosol] -> ADP [cytosol] + Butanesulfonate [cytosol] + H+ [cytosol] + Phosphate [cytosol]. Butanesulfonate transport via ABC system (periplasm), encoded by (NRG857_04280 and ssuB [NRG857_04265] and ssuC [NRG857_04270]) or (tauA [NRG857_01715] and tauB [NRG857_01720] and NRG857_01725). MetaNetX MNXR96350.
- Butyrate (n-C4:0) [periplasm] + H+ [periplasm] <-> Butyrate (n-C4:0) [cytosol] + H+ [cytosol]. Butyrate transport via proton symport, reversible (periplasm), encoded by NRG857_11280. MetaNetX MNXR96353.
- L-Asparagine [periplasm] + ATP [cytosol] + H2O [cytosol] -> ADP [cytosol] + L-Asparagine [cytosol] + H+ [cytosol] + Phosphate [cytosol]. L-asparagine transport via ABC system (periplasm), no gene assigned. MetaNetX MNXR96065.
- L-Asparagine [periplasm] + H+ [periplasm] <-> L-Asparagine [cytosol] + H+ [cytosol]. L-asparagine reversible transport via proton symport (periplasm), encoded by NRG857_07170. MetaNetX MNXR96066.
- ATP [cytosol] + Cobinamide [periplasm] + H2O [cytosol] -> ADP [cytosol] + Cobinamide [cytosol] + H+ [cytosol] + Phosphate [cytosol]. Cobinamide transport via ABC system (uptake, periplasm) (EC 3.6.3.33), encoded by NRG857_08575 and NRG857_08565 and NRG857_00820. MetaNetX MNXR96467.
- ATP [cytosol] + Cob(I)alamin [periplasm] + H2O [cytosol] -> ADP [cytosol] + Cob(I)alamin [cytosol] + H+ [cytosol] + Phosphate [cytosol]. Cob(1)alamin transport via ABC system (periplasm) (EC 3.6.3.33), encoded by NRG857_08575 and NRG857_08565 and NRG857_00820. MetaNetX MNXR96471.
- L-Aspartate [periplasm] + ATP [cytosol] + H2O [cytosol] -> ADP [cytosol] + L-Aspartate [cytosol] + H+ [cytosol] + Phosphate [cytosol]. L-aspartate transport via ABC system (periplasm) (EC 3.6.3.21), encoded by NRG857_02955 and NRG857_02950 and NRG857_02945 and NRG857_02940. Rhea 29039, 29040; MetaNetX MNXR96103.
- L-Aspartate [periplasm] + H+ [periplasm] <-> L-Aspartate [cytosol] + H+ [cytosol]. L-aspartate transport in via proton symport (periplasm), no gene assigned. MetaNetX MNXR96106.
- L-Aspartate [periplasm] + 2 H+ [periplasm] -> L-Aspartate [cytosol] + 2 H+ [cytosol]. Aspartate transport via proton symport (2 H) (periplasm), encoded by NRG857_17530. Rhea 29288, 29289; MetaNetX MNXR96104.
- L-Aspartate [periplasm] + 3 H+ [periplasm] -> L-Aspartate [cytosol] + 3 H+ [cytosol]. L-asparate transport via proton symport (3 H) (periplasm), encoded by NRG857_21050 or NRG857_20680. MetaNetX MNXR96105.
- L-Aspartate [periplasm] + H+ [periplasm] -> L-Aspartate [cytosol] + H+ [cytosol]. L-aspartate transport in via proton symport (periplasm), encoded by gltP [NRG857_20420]. MetaNetX MNXR96106.
- ATP [cytosol] + Cys Gly [periplasm] + H2O [cytosol] -> ADP [cytosol] + Cys Gly [cytosol] + H+ [cytosol] + Phosphate [cytosol]. L-Cysteinylglycine (Cys-Gly) transport via ABC system (periplasm), encoded by NRG857_17620 and NRG857_17610 and NRG857_17605 and dppD [NRG857_17600] and dppF [NRG857_17595]. MetaNetX MNXR96656.
- ATP [cytosol] + Choline [periplasm] + H2O [cytosol] -> ADP [cytosol] + Choline [cytosol] + H+ [cytosol] + Phosphate [cytosol]. Choline transport via ABC system (periplasm), encoded by NRG857_10800 and NRG857_10805 and NRG857_10810 and NRG857_10815. Rhea 38715, 38718; MetaNetX MNXR96691.
- Choline [periplasm] + H+ [periplasm] -> Choline [cytosol] + H+ [cytosol]. Choline transport via proton symport (periplasm), encoded by NRG857_01540. Rhea 28843, 28845; MetaNetX MNXR96692.
- ATP [cytosol] + Coprogen [periplasm] + H2O [cytosol] -> ADP [cytosol] + Coprogen [cytosol] + H+ [cytosol] + Phosphate [cytosol]. Coprogen transport via ABC system (periplasm), encoded by NRG857_00795 and NRG857_00785 and NRG857_00790. MetaNetX MNXR96873.
- N,N'-diacetylchitobiose [periplasm] + Phosphoenolpyruvate [cytosol] -> Diacetylchitobiose-6-phosphate [cytosol] + Pyruvate [cytosol]. Chitobiose transport via PEP:Pyr PTS (periplasm), encoded by NRG857_12115. MetaNetX MNXR138170.
- ATP [cytosol] + L-Carnitine [periplasm] + H2O [cytosol] -> ADP [cytosol] + L-Carnitine [cytosol] + H+ [cytosol] + Phosphate [cytosol]. L-carnitine transport via ABC system (periplasm), encoded by NRG857_13115 and NRG857_13120 and proX [NRG857_13125]. Rhea 38719, 38722; MetaNetX MNXR96905.
- L-Carnitine [periplasm] + H+ [periplasm] <-> L-Carnitine [cytosol] + H+ [cytosol]. L-carnitine outward transport (H+ antiport), encoded by NRG857_20620. MetaNetX MNXR96907.
- L-Carnitine [periplasm] + Gamma-butyrobetaine [cytosol] -> L-Carnitine [cytosol] + Gamma-butyrobetaine [periplasm]. Carnitine/butyrobetaine antiporter (periplasm), encoded by NRG857_00210. Rhea 29427, 29430; MetaNetX MNXR96908.
- Cytosine [periplasm] + H+ [periplasm] -> Cytosine [cytosol] + H+ [cytosol]. Cytosine transport in via proton symport (periplasm), encoded by codB [NRG857_01645]. Rhea 29937, 29935; MetaNetX MNXR96929.
- ATP [cytosol] + Crotonobetaine [periplasm] + H2O [cytosol] -> ADP [cytosol] + Crotonobetaine [cytosol] + H+ [cytosol] + Phosphate [cytosol]. Crotonobetaine transport via ABC system (periplasm), encoded by NRG857_13115 and NRG857_13120 and proX [NRG857_13125]. MetaNetX MNXR96938.
- Crotonobetaine [periplasm] + H+ [periplasm] <-> Crotonobetaine [cytosol] + H+ [cytosol]. Cronobetaine outward transport (H+ antiport), encoded by NRG857_20620. MetaNetX MNXR96939.
- CO2 [periplasm] <-> CO2 [cytosol]. CO2 transporter via diffusion (periplasm), spontaneous (no gene). MetaNetX MNXR96810.
- ATP [cytosol] + D-Cysteine [periplasm] + H2O [cytosol] -> ADP [cytosol] + D-Cysteine [cytosol] + H+ [cytosol] + Phosphate [cytosol]. D-cysteine uptake via ABC system (periplasm), no gene assigned. MetaNetX MNXR96996.
- Cytidine [periplasm] + H+ [periplasm] -> Cytidine [cytosol] + H+ [cytosol]. Cytidine transport in via proton symport (periplasm), encoded by NRG857_12025 or NRG857_14565. Rhea 29986, 29984; MetaNetX MNXR97044.
- Cytidine [periplasm] + H+ [periplasm] <-> Cytidine [cytosol] + H+ [cytosol]. Cytidine transport in via proton symport (periplasm), encoded by NRG857_12060. Rhea 29986, 29984; MetaNetX MNXR97044.
- Deoxycytidine [periplasm] + H+ [periplasm] -> Deoxycytidine [cytosol] + H+ [cytosol]. Deoxycytidine transport in via proton symport (periplasm), encoded by NRG857_12025 or NRG857_14565. Rhea 29975, 29976; MetaNetX MNXR97209.
- 2-Dehydro-3-deoxy-D-gluconate [periplasm] + H+ [periplasm] <-> 2-Dehydro-3-deoxy-D-gluconate [cytosol] + H+ [cytosol]. 2-dehydro-3-deoxy-D-gluconate transport via proton symport, reversible (periplasm), encoded by NRG857_19520. Rhea 29945, 29943; MetaNetX MNXR138207.
- H+ [periplasm] + D-Lactate [periplasm] <-> H+ [cytosol] + D-Lactate [cytosol]. D-lactate transport via proton symport (periplasm), encoded by NRG857_14725. MetaNetX MNXR97838.
- Deoxyadenosine [periplasm] + H+ [periplasm] -> Deoxyadenosine [cytosol] + H+ [cytosol]. Deoxyadenosine transport in via proton symport (periplasm), encoded by NRG857_14565 or NRG857_12025. Rhea 29982, 29979; MetaNetX MNXR97080.
- Deoxyguanosine [periplasm] + H+ [periplasm] -> Deoxyguanosine [cytosol] + H+ [cytosol]. Deoxyguanosine transport in via proton symport (periplasm), encoded by NRG857_14565. MetaNetX MNXR97325.
- Dihydroxyacetone [periplasm] <-> Dihydroxyacetone [cytosol]. Dihydroxyacetone transport via facilitated diffusion (periplasm), no gene assigned. MetaNetX MNXR97367.
- D-Alanine [periplasm] + H+ [periplasm] -> D-Alanine [cytosol] + H+ [cytosol]. D-alanine transport in via proton symport (periplasm), encoded by NRG857_21425. Rhea 28903, 28904; MetaNetX MNXR97135.
- Meso-2,6-Diaminoheptanedioate [periplasm] + ATP [cytosol] + H2O [cytosol] -> Meso-2,6-Diaminoheptanedioate [cytosol] + ADP [cytosol] + H+ [cytosol] + Phosphate [cytosol]. M-diaminopimelic acid ABC transport (periplasm), no gene assigned. MetaNetX MNXR97146.
- Deoxyinosine [periplasm] + H+ [periplasm] -> Deoxyinosine [cytosol] + H+ [cytosol]. Deoxyinosine transport in via proton symport (periplasm), encoded by NRG857_14565. Rhea 29971, 29972; MetaNetX MNXR97465.
- Dimethyl sulfoxide [periplasm] <-> Dimethyl sulfoxide [cytosol]. Dimethyl sulfoxide transport via diffusion (periplasm), spontaneous (no gene). Rhea 29700, 29701; MetaNetX MNXR97533.
- H+ [periplasm] + D-Serine [periplasm] -> H+ [cytosol] + D-Serine [cytosol]. D-serine transport in via proton symport (periplasm), encoded by NRG857_21425. MetaNetX MNXR97798.
- Deoxyuridine [periplasm] + H+ [periplasm] -> Deoxyuridine [cytosol] + H+ [cytosol]. Deoxyuridine transport in via proton symport (periplasm), encoded by NRG857_14565 or NRG857_12025. Rhea 29970, 29969; MetaNetX MNXR97820.
- Ethanolamine [periplasm] + H+ [periplasm] -> Ethanolamine [cytosol] + H+ [cytosol]. Ethanolamine transport in via proton symport, no gene assigned. MetaNetX MNXR97975.
- ATP [cytosol] + Ethanesulfonate [periplasm] + H2O [cytosol] -> ADP [cytosol] + Ethanesulfonate [cytosol] + H+ [cytosol] + Phosphate [cytosol]. Ethanesulfonate transport via ABC system (periplasm), encoded by NRG857_04280 and ssuB [NRG857_04265] and ssuC [NRG857_04270]. MetaNetX MNXR97977.
- Ethanol [periplasm] <-> Ethanol [cytosol]. Ethanol reversible transport via diffusion (periplasm), spontaneous (no gene). Rhea 35269, 35267; MetaNetX MNXR97980.
- D-Fructose 6-phosphate [periplasm] + 2 Phosphate [cytosol] -> D-Fructose 6-phosphate [cytosol] + 2 Phosphate [periplasm]. Fructose-6-phosphate transport via phosphate antiport (periplasm), encoded by uhpT [NRG857_18275]. MetaNetX MNXR99079.
- D-Fructose [periplasm] + Phosphoenolpyruvate [cytosol] -> D-Fructose 6-phosphate [cytosol] + Pyruvate [cytosol]. Fructose transport via PEP:Pyr PTS (f6p generating) (periplasm), encoded by NRG857_09085 and NRG857_09090 and NRG857_09095 and NRG857_12110 and NRG857_12115. MetaNetX MNXR99662.
- D-Fructose [periplasm] + Phosphoenolpyruvate [cytosol] -> D-Fructose 1-phosphate [cytosol] + Pyruvate [cytosol]. D-fructose transport via PEP:Pyr PTS (periplasm), encoded by NRG857_11000 and NRG857_11010 and NRG857_12110 and NRG857_12115. MetaNetX MNXR99661.
- Enterochelin [cytosol] + H+ [periplasm] -> Enterochelin [periplasm] + H+ [cytosol]. Enterochelin transport (secretion), encoded by NRG857_02680. Rhea 29435, 29438; MetaNetX MNXR99550.
- L-Fucose [periplasm] + H+ [periplasm] <-> L-Fucose [cytosol] + H+ [cytosol]. L-fucose transport via proton symport (periplasm), encoded by NRG857_13720. MetaNetX MNXR99703.
- Fumarate [periplasm] + 2 H+ [periplasm] -> Fumarate [cytosol] + 2 H+ [cytosol]. Fumarate transport via proton symport (2 H) (periplasm), encoded by NRG857_17530. Rhea 29332, 29334; MetaNetX MNXR99711.
- Fumarate [periplasm] + 3 H+ [periplasm] -> Fumarate [cytosol] + 3 H+ [cytosol]. Fumarate transport via proton symport (3 H) (periplasm), encoded by NRG857_21050 or NRG857_20680 or dcuC [NRG857_02825]. MetaNetX MNXR99712.
- ATP [cytosol] + Sn-Glycero-3-phosphocholine [periplasm] + H2O [cytosol] -> ADP [cytosol] + Sn-Glycero-3-phosphocholine [cytosol] + H+ [cytosol] + Phosphate [cytosol]. Sn-glycerol-3-phosphocholine transport via ABC system (periplasm), encoded by NRG857_17115 and NRG857_17120 and ugpC [NRG857_17105] and NRG857_17110. MetaNetX MNXR99873.
- ATP [cytosol] + Sn-Glycero-3-phosphoethanolamine [periplasm] + H2O [cytosol] -> ADP [cytosol] + Sn-Glycero-3-phosphoethanolamine [cytosol] + H+ [cytosol] + Phosphate [cytosol]. Sn-glycerol-3-phosphoethanolamine transport via ABC system (periplasm), encoded by NRG857_17115 and NRG857_17120 and ugpC [NRG857_17105] and NRG857_17110. MetaNetX MNXR99883.